Pkdcc (MGI:MGI:2147077)
Organism: Mus musculus
Type: Gene Ontology causal activity model

Annotated activities:
- Pkdcc acts causally upstream of or within skeletal system development [PMID 21553379]
- Pkdcc acts causally upstream of or within limb morphogenesis [PMID 21553379]
- Pkdcc acts causally upstream of or within multicellular organism growth [PMID 21553379]
- Pkdcc acts causally upstream of or within bone mineralization [PMID 21553379]